Kinetic measurements of one enzymatic reaction
Mus musculus: enzyme, Stat1 (P42225). Source: Control mechanism of JAK/STAT signal transduction pathway (PMID 12527385).
  - forward direction; tissue liver; bimolecular rate constant 2000 M^-1 s^-1, unimolecular rate constant 0.2 s^-1, concentration(STAT1) 1e-06 M
  - forward direction; tissue liver; unimolecular rate constant 0.2 s^-1, bimolecular rate constant 2000 M^-1 s^-1

Reaction: STAT1 + STAT1_activated <-> ((STAT1)(STAT1_activated)) (SABIO-RK)